Enzyme: Transferred to 1.14.14.76
EC 1.14.13.143
Class: Oxidoreductases > Acting on paired donors, with incorporation or reduction of molecular oxygen > With NADH or NADPH as one donor, and incorporation of one atom of oxygen into the other donor

Reactions in KEGG
- ent-Isokaurene + Oxygen + [Reduced NADPH---hemoprotein reductase] <=> ent-2alpha-Hydroxyisokaurene + H2O + [Oxidized NADPH---hemoprotein reductase] (R09861)

Comment
- Transferred entry: ent-isokaurene C2-hydroxylase. Now EC 1.14.14.76 ent-isokaurene C2/C3-hydroxylase

History
- EC 1.14.13.143 created 2012, deleted 2018
